Curated chemical-gene interactions, Comparative Toxicogenomics Database (part 22 of 37)
Organism: Rattus norvegicus

- [the compound co-treated with Butter] affects the expression of OR51F2 mRNA (PMID 28487351)
- [the compound co-treated with tributyltin] results in increased expression of OR51F4 mRNA (PMID 31129395)
- [the compound co-treated with Estradiol] results in increased expression of OR51I1 mRNA (PMID 26496021)
- [the compound co-treated with Estradiol] results in increased expression of OR51K1 mRNA (PMID 26496021)
- [the compound co-treated with Estradiol] results in increased expression of OR51K2 mRNA (PMID 26496021)
- [the compound co-treated with Testosterone] results in decreased expression of OR51K2 mRNA (PMID 26496021)
- [the compound co-treated with Estradiol] results in increased expression of OR51K7 mRNA (PMID 26496021)
- [the compound co-treated with Estradiol] results in increased expression of OR51Q1 mRNA (PMID 26496021)
- [the compound co-treated with Estradiol] results in increased expression of OR51Q1D mRNA (PMID 26496021)
- [the compound co-treated with Estradiol] results in increased expression of OR51Q1E mRNA (PMID 26496021)
- [the compound co-treated with Estradiol] results in decreased expression of OR52E15C mRNA (PMID 26496021)
- [the compound co-treated with tributyltin] results in decreased expression of OR52E8B mRNA (PMID 31129395)
- [the compound co-treated with tributyltin] results in increased expression of OR52N2F mRNA (PMID 31129395)
- [the compound co-treated with tributyltin] results in decreased expression of OR52P1 mRNA (PMID 31129395)
- [the compound co-treated with tributyltin] results in decreased expression of OR56A3B mRNA (PMID 31129395)
- [the compound co-treated with tributyltin] results in increased expression of OR5AC22 mRNA (PMID 31129395)
- [the compound co-treated with Estradiol] results in increased expression of OR5AS1 mRNA (PMID 26496021)
- [the compound co-treated with tributyltin] results in decreased expression of OR5AU1 mRNA (PMID 31129395)
- [the compound co-treated with Testosterone] results in increased expression of OR5B100 mRNA (PMID 26496021)
- [the compound co-treated with tributyltin] results in decreased expression of OR5B124 mRNA (PMID 31129395)
- [the compound co-treated with Estradiol] results in increased expression of OR5B21 mRNA (PMID 26496021)
- [the compound co-treated with Testosterone] results in increased expression of OR5B95 mRNA (PMID 26496021)
- [the compound co-treated with Testosterone] results in increased expression of OR5G25 mRNA (PMID 26496021)
- [the compound co-treated with tributyltin] results in increased expression of OR5G27B mRNA (PMID 31129395)
- [the compound co-treated with tributyltin] results in increased expression of OR5H26B mRNA (PMID 31129395)
- [the compound co-treated with Testosterone] results in increased expression of OR5P4 mRNA (PMID 26496021)
- [the compound co-treated with tributyltin] results in decreased expression of OR5P60B mRNA (PMID 31129395)
- [the compound co-treated with Estradiol] results in increased expression of OR5T16 mRNA (PMID 26496021)
- [the compound co-treated with tributyltin] results in decreased expression of OR5T5B mRNA (PMID 31129395)
- [the compound co-treated with tributyltin] results in decreased expression of OR5W15 mRNA (PMID 31129395)
- [the compound co-treated with Estradiol] results in increased expression of OR6C213C mRNA (PMID 26496021)
- [the compound co-treated with Butter] affects the expression of OR6C3 mRNA (PMID 28487351)
- [the compound co-treated with Estradiol] results in increased expression of OR6C69 mRNA (PMID 26496021)
- [the compound co-treated with Estradiol] results in increased expression of OR6C74 mRNA (PMID 26496021)
- [the compound co-treated with Butter] affects the expression of OR6D14 mRNA (PMID 28487351)
- [the compound co-treated with tributyltin] results in decreased expression of OR6F1 mRNA (PMID 31129395)
- [the compound co-treated with tributyltin] results in increased expression of OR7A38E mRNA (PMID 31129395)
- [the compound co-treated with tributyltin] results in increased expression of OR7A39 mRNA (PMID 31129395)
- [the compound co-treated with tributyltin] results in increased expression of OR8B101B mRNA (PMID 31129395)
- [the compound co-treated with Butter] affects the expression of OR8C10B mRNA (PMID 28487351)
- [the compound co-treated with Testosterone] results in decreased expression of OR8K16B mRNA (PMID 26496021)
- [the compound co-treated with Diethylhexyl Phthalate co-treated with Dibutyl Phthalate] affects the methylation of OR9K2 promoter (PMID 23359474)
- [the compound co-treated with Estradiol] results in increased expression of OR9S14 mRNA (PMID 26496021)
- [the compound co-treated with Estradiol] results in increased expression of OR9S14B mRNA (PMID 26496021)
- [the compound co-treated with Testosterone] results in increased expression of OR9S14B mRNA (PMID 26496021)
- [the compound co-treated with Testosterone] results in increased expression of OR9S23B mRNA (PMID 26496021)
- [the compound co-treated with Diethylhexyl Phthalate co-treated with Dibutyl Phthalate] affects the methylation of ORC4 promoter (PMID 23359474)
- [the compound co-treated with bisphenol F co-treated with bisphenol S] results in increased expression of ORMDL2 mRNA (PMID 36041667)
- [the compound co-treated with tributyltin] results in increased expression of OSBP mRNA (PMID 31129395)
- [the compound co-treated with bisphenol F co-treated with bisphenol S] results in decreased expression of OSBP2 mRNA (PMID 36041667)
- [the compound co-treated with tributyltin] results in increased expression of OSBPL3 mRNA (PMID 31129395)
- [the compound co-treated with Genistein] results in decreased methylation of OSCAR gene (PMID 28505145)
- [the compound co-treated with tributyltin] results in decreased expression of OSGIN2 mRNA (PMID 31129395)
- [the compound co-treated with Testosterone] results in decreased expression of OSR2 mRNA (PMID 26496021)
- [the compound co-treated with bisphenol F co-treated with bisphenol S] results in increased expression of OTUB1 mRNA (PMID 36041667)
- [the compound co-treated with Testosterone] results in increased expression of OTUB2 mRNA (PMID 26496021)
- [the compound co-treated with Estradiol] results in increased expression of OTUD1 mRNA (PMID 26496021)
- [the compound co-treated with bisphenol F co-treated with bisphenol S] results in decreased expression of OVOL1 mRNA (PMID 36041667)
- [Estradiol co-treated with the compound] results in increased expression of OVOL1 mRNA (PMID 27174447)
- [the compound co-treated with bisphenol F co-treated with bisphenol S] results in increased expression of OXLD1 mRNA (PMID 36041667)
- [the compound co-treated with Estradiol] results in decreased expression of OXNAD1 mRNA (PMID 26496021)
- cyanidin-3-O-beta-glucopyranoside inhibits the reaction [the compound results in increased expression of OXTR mRNA] (PMID 37105472)
- protocatechuic acid inhibits the reaction [the compound results in increased expression of OXTR mRNA] (PMID 37105472)
- [the compound co-treated with Estradiol] results in decreased expression of P2RX1 mRNA (PMID 26496021)
- [the compound co-treated with Testosterone] results in increased expression of P2RX6 mRNA (PMID 26496021)
- [the compound co-treated with Estradiol] results in decreased expression of P2RY1 mRNA (PMID 26496021)
- [the compound co-treated with Testosterone] results in decreased expression of P2RY1 mRNA (PMID 26496021)
- [the compound co-treated with tributyltin] results in decreased expression of P2RY10 mRNA (PMID 31129395)
- [the compound co-treated with Estradiol] results in increased expression of P2RY14 mRNA (PMID 26496021)
- [the compound co-treated with Estradiol] results in decreased expression of P3H2 mRNA (PMID 26496021)
- [the compound co-treated with Testosterone] results in increased expression of P3H2 mRNA (PMID 26496021)
- the compound binds to and results in decreased activity of P4HB protein (PMID 16543366)
- the compound inhibits the reaction [Estradiol binds to P4HB protein] (PMID 16543366)
- the compound inhibits the reaction [N-2-diazo-3,3,3-trifluoropropionyl-3,5,3'-triiodothyronine binds to P4HB protein] (PMID 16543366)
- the compound inhibits the reaction [Triiodothyronine binds to P4HB protein] (PMID 17928132, 18515855)
- the compound inhibits the reaction [Triiodothyronine, Reverse binds to P4HB protein] (PMID 16617682)
- [the compound co-treated with bisphenol F co-treated with bisphenol S] results in increased expression of PABPC2 mRNA (PMID 36041667)
- [the compound co-treated with bisphenol F co-treated with bisphenol S] results in decreased expression of PABPN1 mRNA (PMID 36041667)
- [the compound co-treated with bisphenol F co-treated with bisphenol S] results in decreased expression of PACSIN1 mRNA (PMID 36041667)
- [the compound co-treated with Testosterone] results in decreased expression of PADI1 mRNA (PMID 26496021)
- [the compound co-treated with Testosterone] results in decreased expression of PADI2 mRNA (PMID 26496021)
- [the compound co-treated with bisphenol F co-treated with bisphenol S] results in increased expression of PAFAH1B2 mRNA (PMID 36041667)
- [the compound co-treated with Estradiol] results in decreased expression of PAK1IP1 mRNA (PMID 26496021)
- [the compound co-treated with Testosterone] results in decreased expression of PAK6 mRNA (PMID 26496021)
- [the compound co-treated with bisphenol F co-treated with bisphenol S] results in decreased expression of PALM mRNA (PMID 36041667)
- [the compound co-treated with Diethylhexyl Phthalate co-treated with Dibutyl Phthalate] affects the methylation of PALM promoter (PMID 23359474)
- [the compound co-treated with bisphenol F co-treated with bisphenol S] results in increased expression of PANK4 mRNA (PMID 36041667)
- [the compound co-treated with tributyltin] results in increased expression of PANK4 mRNA (PMID 31129395)
- [the compound co-treated with bisphenol F co-treated with bisphenol S] results in increased expression of PAOX mRNA (PMID 36041667)
- [the compound co-treated with Estradiol] results in increased expression of PAPOLB mRNA (PMID 26496021)
- [the compound co-treated with Estradiol] results in increased expression of PAPSS1 mRNA (PMID 26496021)
- [the compound co-treated with Estradiol] results in decreased expression of PAPSS2 mRNA (PMID 26496021)
- [the compound co-treated with bisphenol F co-treated with bisphenol S] results in decreased expression of PAQR5 mRNA (PMID 36041667)
- [the compound co-treated with bisphenol F co-treated with bisphenol S] results in decreased expression of PAQR6 mRNA (PMID 36041667)
- [the compound co-treated with bisphenol F co-treated with bisphenol S] results in decreased expression of PAQR7 mRNA (PMID 36041667)
- [the compound co-treated with Estradiol] results in increased expression of PAQR8 mRNA (PMID 26496021)
- [the compound co-treated with Estradiol] results in decreased expression of PARD6G mRNA (PMID 26496021)
- [the compound co-treated with tributyltin] results in increased expression of PARP1 mRNA (PMID 31129395)
- Genistein inhibits the reaction [the compound results in decreased cleavage of PARP1 protein] (PMID 24884420)
- [the compound co-treated with bisphenol F co-treated with bisphenol S] results in decreased expression of PARP3 mRNA (PMID 36041667)
- [the compound co-treated with Estradiol] results in decreased expression of PARP8 mRNA (PMID 26496021)
- [the compound co-treated with Estradiol] results in increased expression of PARP9 mRNA (PMID 26496021)
- [the compound co-treated with Estradiol] results in decreased expression of PARVA mRNA (PMID 26496021)
- [the compound co-treated with bisphenol F co-treated with bisphenol S] results in increased expression of PATL1 mRNA (PMID 36041667)
- Curcumin inhibits the reaction [the compound results in decreased expression of PAX6 mRNA] (PMID 25963729)
- [the compound co-treated with bisphenol F co-treated with bisphenol S] results in increased expression of PAXX mRNA (PMID 36041667)
- [the compound co-treated with bisphenol F co-treated with bisphenol S] results in decreased expression of PBX2 mRNA (PMID 36041667)
- [the compound co-treated with bisphenol F co-treated with bisphenol S] results in decreased expression of PCBD2 mRNA (PMID 36041667)
- [the compound co-treated with bisphenol F co-treated with bisphenol S] results in increased expression of PCBP1 mRNA (PMID 36041667)
- [the compound co-treated with bisphenol F co-treated with bisphenol S] results in increased expression of PCBP2 mRNA (PMID 36041667)
- [the compound co-treated with Estradiol] results in decreased expression of PCBP2 mRNA (PMID 26496021)
- [the compound co-treated with bisphenol F co-treated with bisphenol S] results in decreased expression of PCBP3 mRNA (PMID 36041667)
- [the compound co-treated with bisphenol F co-treated with bisphenol S] results in decreased expression of PCBP4 mRNA (PMID 36041667)
- [the compound co-treated with bisphenol F co-treated with bisphenol S] results in decreased expression of PCDH10 mRNA (PMID 36041667)
- [the compound co-treated with Testosterone] results in increased expression of PCDH20 mRNA (PMID 26496021)
- [the compound co-treated with Testosterone] results in decreased expression of PCDH7 mRNA (PMID 26496021)
- [the compound co-treated with Diethylhexyl Phthalate co-treated with Dibutyl Phthalate] affects the methylation of PCDHB15 promoter (PMID 23359474)
- [the compound co-treated with Testosterone] results in increased expression of PCDHB7 mRNA (PMID 26496021)
- [the compound co-treated with Estradiol] results in decreased expression of PCDHGC3 mRNA (PMID 26496021)
- [the compound co-treated with bisphenol F co-treated with bisphenol S] results in decreased expression of PCGF1 mRNA (PMID 36041667)
- [the compound co-treated with Estradiol] results in decreased expression of PCGF2 mRNA (PMID 26496021)
- [the compound co-treated with Dietary Fats] results in increased expression of PCK1 protein (PMID 25112833)
- the compound promotes the reaction [Dietary Fats results in increased expression of PCK1 mRNA] (PMID 25112833)
- [the compound co-treated with bisphenol F co-treated with bisphenol S] results in increased expression of PCK2 mRNA (PMID 36041667)
- [the compound co-treated with Estradiol] results in decreased expression of PCK2 mRNA (PMID 26496021)
- [the compound co-treated with bisphenol F co-treated with bisphenol S] results in increased expression of PCMT1 mRNA (PMID 36041667)
- [Fructose co-treated with the compound] results in increased expression of PCMT1 protein (PMID 26930160)
- [the compound co-treated with tributyltin] results in increased expression of PCMTD2 mRNA (PMID 31129395)
- [the compound co-treated with bisphenol F co-treated with bisphenol S] results in increased expression of PCNA mRNA (PMID 36041667)
- [the compound co-treated with bisphenol F co-treated with bisphenol S] results in increased expression of PCNP mRNA (PMID 36041667)
- [the compound co-treated with Estradiol] results in decreased expression of PCP4 mRNA (PMID 26496021)
- [the compound co-treated with Estradiol] results in increased expression of PCSK1 mRNA (PMID 26496021)
- [the compound co-treated with bisphenol F co-treated with bisphenol S] results in decreased expression of PCSK1N mRNA (PMID 36041667)
- [the compound co-treated with tributyltin] results in decreased expression of PCSK1N mRNA (PMID 31129395)
- [the compound co-treated with bisphenol F co-treated with bisphenol S] results in decreased expression of PCYT1B mRNA (PMID 36041667)
- [the compound co-treated with Diethylhexyl Phthalate co-treated with Dibutyl Phthalate] affects the methylation of PDCD11 promoter (PMID 23359474)
- [the compound co-treated with Testosterone] results in decreased expression of PDCD1LG2 mRNA (PMID 26496021)
- [the compound co-treated with Estradiol] results in increased expression of PDCD2 mRNA (PMID 26496021)
- [the compound co-treated with bisphenol F co-treated with bisphenol S] results in increased expression of PDCD4 mRNA (PMID 36041667)
- [the compound co-treated with tributyltin] results in decreased expression of PDCD5L1 mRNA (PMID 31129395)
- [the compound co-treated with tributyltin] results in increased expression of PDCD7 mRNA (PMID 31129395)
- [the compound co-treated with Estradiol] results in increased expression of PDE10A mRNA (PMID 26496021)
- [the compound co-treated with Testosterone] results in increased expression of PDE10A mRNA (PMID 26496021)
- [the compound co-treated with Testosterone] results in decreased expression of PDE1C mRNA (PMID 26496021)
- [the compound co-treated with tributyltin] results in decreased expression of PDE4D mRNA (PMID 31129395)
- [the compound results in decreased methylation of PDE4D promoter] which results in increased expression of PDE4D (PMID 22109888)
- the compound promotes the reaction [NG-Nitroarginine Methyl Ester results in increased activity of PDE5A protein] (PMID 32172062, 32428650)
- naringin inhibits the reaction [the compound promotes the reaction [NG-Nitroarginine Methyl Ester results in increased activity of PDE5A protein]] (PMID 32172062)
- naringin inhibits the reaction [the compound results in increased activity of PDE5A protein] (PMID 32172062, 32428650, 32810514)
- naringin inhibits the reaction [[NG-Nitroarginine Methyl Ester co-treated with the compound] results in increased activity of PDE5A protein] (PMID 32428650, 32810514)
- naringin inhibits the reaction [NG-Nitroarginine Methyl Ester promotes the reaction [the compound results in increased activity of PDE5A protein]] (PMID 32172062)
- [NG-Nitroarginine Methyl Ester co-treated with the compound] results in increased activity of PDE5A protein (PMID 32428650, 32810514)
- NG-Nitroarginine Methyl Ester promotes the reaction [the compound results in increased activity of PDE5A protein] (PMID 32172062, 32428650)
- [the compound co-treated with bisphenol F co-treated with bisphenol S] results in increased expression of PDE6D mRNA (PMID 36041667)
- [the compound co-treated with Testosterone] results in increased expression of PDE8A mRNA (PMID 26496021)
- [the compound co-treated with Estradiol] results in increased expression of PDGFD mRNA (PMID 26496021)
- [the compound co-treated with Genistein] results in decreased methylation of PDGFRB gene (PMID 28505145)
- [the compound co-treated with Genistein] results in increased methylation of PDGFRB gene (PMID 28505145)
- [the compound co-treated with Estradiol] results in decreased expression of PDHA1 mRNA (PMID 26496021)
- [the compound co-treated with bisphenol F co-treated with bisphenol S] results in decreased expression of PDIA3 mRNA (PMID 36041667)
- [the compound co-treated with bisphenol F co-treated with bisphenol S] results in increased expression of PDIA4 mRNA (PMID 36041667)
- [Fructose co-treated with the compound] results in increased expression of PDK1 protein (PMID 26930160)
- [the compound co-treated with tributyltin] results in decreased expression of PDK2 mRNA (PMID 31129395)
- [the compound co-treated with Estradiol] results in decreased expression of PDP2 mRNA (PMID 26496021)
- [the compound co-treated with bisphenol F co-treated with bisphenol S] results in decreased expression of PDPK1 mRNA (PMID 36041667)
- [the compound co-treated with Estradiol] results in decreased expression of PDRG1 mRNA (PMID 26496021)
- [the compound co-treated with tributyltin] results in decreased expression of PDS5A mRNA (PMID 31129395)
- [the compound co-treated with tributyltin] results in increased expression of PDS5B mRNA (PMID 31129395)
- [the compound co-treated with tributyltin] results in decreased expression of PDX1 mRNA (PMID 31129395)
- [the compound co-treated with bisphenol F co-treated with bisphenol S] results in increased expression of PDXP mRNA (PMID 36041667)
- [the compound co-treated with bisphenol F co-treated with bisphenol S] results in increased expression of PDZD7 mRNA (PMID 36041667)
- [the compound co-treated with bisphenol F co-treated with bisphenol S] results in decreased expression of PDZD9 mRNA (PMID 36041667)
- [the compound co-treated with bisphenol F co-treated with bisphenol S] results in increased expression of PEA15 mRNA (PMID 36041667)
- [the compound co-treated with Testosterone] results in decreased expression of PEBP1-PS1 mRNA (PMID 26496021)
- [the compound co-treated with bisphenol F co-treated with bisphenol S] results in increased expression of PELI1 mRNA (PMID 36041667)
- [the compound co-treated with Estradiol] results in decreased expression of PELI2 mRNA (PMID 26496021)
- [the compound co-treated with Diethylhexyl Phthalate co-treated with Dibutyl Phthalate] affects the methylation of PEPD promoter (PMID 23359474)
- [the compound co-treated with Diethylhexyl Phthalate co-treated with Dibutyl Phthalate] affects the methylation of PER1 promoter (PMID 23359474)
- [the compound co-treated with Testosterone] results in decreased expression of PER2 mRNA (PMID 26496021)
- [the compound co-treated with bisphenol F co-treated with bisphenol S] results in increased expression of PERM1 mRNA (PMID 36041667)
- [the compound co-treated with Estradiol] results in decreased expression of PEX5 mRNA (PMID 26496021)
- [the compound co-treated with bisphenol F co-treated with bisphenol S] results in decreased expression of PEX6 mRNA (PMID 36041667)
- [the compound co-treated with Estradiol] results in decreased expression of PFDN1 mRNA (PMID 26496021)
- [the compound co-treated with Estradiol] results in decreased expression of PFDN2 mRNA (PMID 26496021)
- [the compound co-treated with bisphenol F co-treated with bisphenol S] results in decreased expression of PFDN6 mRNA (PMID 36041667)
- [the compound co-treated with Estradiol] results in decreased expression of PFKFB4 mRNA (PMID 26496021)
- [the compound co-treated with bisphenol F co-treated with bisphenol S] results in increased expression of PFKL mRNA (PMID 36041667)
- [the compound co-treated with bisphenol F co-treated with bisphenol S] results in increased expression of PFKP mRNA (PMID 36041667)
- [the compound co-treated with bisphenol F co-treated with bisphenol S] results in decreased expression of PFN2 mRNA (PMID 36041667)
- [the compound co-treated with Genistein] results in increased methylation of PGAM2 gene (PMID 28505145)
- [the compound co-treated with Estradiol] results in increased expression of PGAP4 mRNA (PMID 26496021)
- [the compound co-treated with bisphenol F co-treated with bisphenol S] results in decreased expression of PGAP6 mRNA (PMID 36041667)
- [the compound co-treated with bisphenol F co-treated with bisphenol S] results in decreased expression of PGLS mRNA (PMID 36041667)
- [the compound co-treated with bisphenol F co-treated with bisphenol S] results in increased expression of PGM1 mRNA (PMID 36041667)
- [the compound co-treated with Estradiol] results in decreased expression of PGM2L1 mRNA (PMID 26496021)
- [the compound co-treated with Testosterone] results in decreased expression of PGM2L1 mRNA (PMID 26496021)
- [the compound co-treated with tributyltin] results in increased expression of PGM3 mRNA (PMID 31129395)
- [the compound co-treated with Estradiol] results in decreased expression of PGM5 mRNA (PMID 26496021)
- [the compound co-treated with Genistein] results in decreased methylation of PGM5 gene (PMID 28505145)
- [the compound co-treated with enzacamene co-treated with octylmethoxycinnamate co-treated with butylparaben co-treated with Androgen Antagonists co-treated with Acetaminophen] results in decreased expression of PGR mRNA (PMID 25607892)
- the compound inhibits the reaction [Estradiol results in increased expression of PGR protein] (PMID 9783916)
- the compound promotes the reaction [Dibutyl Phthalate results in increased expression of PGR mRNA] (PMID 23294617)
- Dibutyl Phthalate promotes the reaction [the compound results in increased expression of PGR mRNA] (PMID 23294617)
- Fulvestrant inhibits the reaction [the compound results in increased expression of PGR protein] (PMID 23211298, 31926947)
- [isobutylparaben co-treated with the compound] results in increased expression of PGR mRNA (PMID 23211298)
- [isobutylparaben co-treated with the compound] results in increased expression of PGR protein (PMID 23211298)
- [the compound co-treated with Testosterone] results in increased expression of PGR15L mRNA (PMID 26496021)
- [the compound co-treated with Testosterone] results in increased expression of PGRMC1 mRNA (PMID 26496021)
- [the compound co-treated with Genistein] results in increased methylation of PHAF1 gene (PMID 28505145)
- [the compound co-treated with Estradiol] results in decreased expression of PHB2 mRNA (PMID 26496021)
- [the compound co-treated with Genistein] results in increased methylation of PHB2 gene (PMID 28505145)
- [the compound co-treated with Testosterone] results in increased expression of PHB2 mRNA (PMID 26496021)
- [Fructose co-treated with the compound] results in decreased expression of PHB2 protein (PMID 26930160)
- [the compound co-treated with bisphenol F co-treated with bisphenol S] results in decreased expression of PHF8L mRNA (PMID 36041667)
- [the compound co-treated with Estradiol] results in decreased expression of PHKB mRNA (PMID 26496021)
- [the compound co-treated with Estradiol] results in increased expression of PHLDB3 mRNA (PMID 26496021)
- [the compound co-treated with Estradiol] results in increased expression of PHTF2 mRNA (PMID 26496021)
- [the compound co-treated with Estradiol] results in decreased expression of PHYH mRNA (PMID 26496021)
- [the compound co-treated with Genistein] affects the methylation of PHYKPL gene (PMID 28505145)
- [the compound co-treated with Diethylhexyl Phthalate co-treated with Dibutyl Phthalate] affects the methylation of PI16 promoter (PMID 23359474)
- [the compound co-treated with Testosterone] results in increased expression of PI4K2B mRNA (PMID 26496021)
- [the compound co-treated with bisphenol F co-treated with bisphenol S] results in increased expression of PI4KB mRNA (PMID 36041667)
- [the compound co-treated with bisphenol F co-treated with bisphenol S] results in increased expression of PIANP mRNA (PMID 36041667)
- [the compound co-treated with bisphenol F co-treated with bisphenol S] results in increased expression of PIAS1 mRNA (PMID 36041667)
- [the compound co-treated with bisphenol F co-treated with bisphenol S] results in decreased expression of PIAS4 mRNA (PMID 36041667)
- [the compound co-treated with bisphenol F co-treated with bisphenol S] results in increased expression of PICALM mRNA (PMID 36041667)
- [the compound co-treated with bisphenol F co-treated with bisphenol S] results in decreased expression of PICK1 mRNA (PMID 36041667)
- [the compound co-treated with Estradiol] results in increased expression of PIGL mRNA (PMID 26496021)
- [the compound co-treated with bisphenol F co-treated with bisphenol S] results in decreased expression of PIGQ mRNA (PMID 36041667)
- [the compound co-treated with bisphenol F co-treated with bisphenol S] results in decreased expression of PIGU mRNA (PMID 36041667)
- [the compound co-treated with Estradiol] results in decreased expression of PIK3AP1 mRNA (PMID 26496021)
- [the compound co-treated with Genistein] results in increased methylation of PIK3CD gene (PMID 28505145)
- 4-nonylphenol promotes the reaction [the compound results in increased expression of PIK3CG mRNA] (PMID 30228064)
- the compound promotes the reaction [4-nonylphenol results in increased expression of PIK3CG mRNA] (PMID 30228064)
- lithospermate B inhibits the reaction [the compound results in decreased phosphorylation of PIK3R1 protein] (PMID 34165232)
- [the compound co-treated with Estradiol] results in increased expression of PIK3R3 mRNA (PMID 26496021)
- [the compound co-treated with Genistein] results in increased methylation of PIK3R4 gene (PMID 28505145)
- [the compound co-treated with bisphenol F co-treated with bisphenol S] results in decreased expression of PIM3 mRNA (PMID 36041667)
- [the compound co-treated with bisphenol F co-treated with bisphenol S] results in decreased expression of PIN1 mRNA (PMID 36041667)
- [the compound co-treated with bisphenol F co-treated with bisphenol S] results in decreased expression of PIP5K1A mRNA (PMID 36041667)
- [the compound co-treated with Testosterone] results in increased expression of PIRA2 mRNA (PMID 26496021)
- [the compound co-treated with bisphenol F co-treated with bisphenol S] results in increased expression of PITPNM1 mRNA (PMID 36041667)
- cyanidin-3-O-beta-glucopyranoside inhibits the reaction [the compound results in increased expression of PITX1 mRNA] (PMID 37105472)
- protocatechuic acid inhibits the reaction [the compound results in increased expression of PITX1 mRNA] (PMID 37105472)
- [the compound co-treated with Diethylhexyl Phthalate co-treated with Dibutyl Phthalate] affects the methylation of PITX3 promoter (PMID 23359474)
- [the compound co-treated with bisphenol F co-treated with bisphenol S] results in decreased expression of PJA1 mRNA (PMID 36041667)
- [Fructose co-treated with the compound] results in decreased expression of PKM protein (PMID 26930160)
- [the compound co-treated with bisphenol F co-treated with bisphenol S] results in decreased expression of PKN1 mRNA (PMID 36041667)
- [the compound co-treated with Estradiol] results in increased expression of PLA2G10 mRNA (PMID 26496021)
- [the compound co-treated with Estradiol] results in increased expression of PLA2G2F mRNA (PMID 26496021)
- [the compound co-treated with Estradiol] results in increased expression of PLA2G5 mRNA (PMID 26496021)
- [the compound co-treated with bisphenol F co-treated with bisphenol S] results in increased expression of PLA2G6 mRNA (PMID 36041667)

Compound: bisphenol A (MeSH C006780)
